MNXR206519: reaction in the MetaNetX namespace

Reaction: NADH (MNXM10) + 3-oxo-cis,cis-7,10-hexadecadienoyl-CoA (MNXM1560316) + H(+) (MNXM1) = (3S)-3-hydroxy-cis,cis-palmito-7,10-dienoyl-CoA (MNXM733850) + NAD(+) (MNXM8)
Mass and charge balanced.
Compounds:
- NADH (MNXM10; chebi:57945), C21H27N7O14P2, charge -2, SMILES NC(=O)C1=CN([C@@H]2O[C@H](COP(=O)([O-])OP(=O)([O-])OC[C@H]3O[C@@H](N4C=NC5=C4N=CN=C5N)[C@H](O)[C@@H]3O)[C@@H](O)[C@H]2O)C=CC1
- 3-oxo-cis,cis-7,10-hexadecadienoyl-CoA (MNXM1560316; vmhM:CE2422), C37H56N7O18P3S, charge -4, SMILES CCCCC/C=C/C/C=C/CCCC(=O)CC(=O)SCCN=C([O-])CCN=C([O-])[C@@H](O)C(C)(C)COP(=O)(O)OP(=O)(O)OC[C@@H]1O[C@H](N2C=NC3=C(N)N=CN=C32)[C@@H](O)[C@H]1OP(=O)([O-])[O-]
- H(+) (MNXM1; mnx:PROTON), H, charge 1, SMILES [H+]
- (3S)-3-hydroxy-cis,cis-palmito-7,10-dienoyl-CoA (MNXM733850; biggM:CE2418), C37H58N7O18P3S, charge -4, SMILES CCCCC/C=C\C/C=C\CCC[C@H](O)CC(=O)SCCNC(=O)CCNC(=O)C(O)C(C)(C)COP(=O)([O-])OP(=O)([O-])OC[C@H]1O[C@@H](N2C=NC3=C(N)N=CN=C32)[C@@H](O)[C@H]1OP(=O)([O-])[O-]
- NAD(+) (MNXM8; chebi:57540), C21H26N7O14P2, charge -1, SMILES NC(=O)C1=CC=C[N+]([C@@H]2O[C@H](COP(=O)([O-])OP(=O)([O-])OC[C@H]3O[C@@H](N4C=NC5=C4N=CN=C5N)[C@H](O)[C@@H]3O)[C@@H](O)[C@H]2O)=C1

The same reaction in each source database:
- VMH RE1525C: Nicotinamide adenine dinucleotide + (3S)-3-hydroxy-cis,cis-palmito-7,10-dienoyl-CoA => h + Nicotinamide adenine dinucleotide - reduced + 3-oxo-cis,cis-7,10-hexadecadienoyl-CoA
- VMH RE1525M: Nicotinamide adenine dinucleotide + (3S)-3-hydroxy-cis,cis-palmito-7,10-dienoyl-CoA => h + Nicotinamide adenine dinucleotide - reduced + 3-oxo-cis,cis-7,10-hexadecadienoyl-CoA
- VMH RE1525X: Nicotinamide adenine dinucleotide + (3S)-3-hydroxy-cis,cis-palmito-7,10-dienoyl-CoA => h + Nicotinamide adenine dinucleotide - reduced + 3-oxo-cis,cis-7,10-hexadecadienoyl-CoA
